protocatechuate degradation III (para-cleavage pathway)

Organisms with evidence: Paenibacillus sp. JJ-1b, Pseudomonas putida, Comamonas testosteroni CNB-1, Pseudomonas fluorescens, Pseudomonas sp. AP3
Source: MetaCyc

Identifier: PWY-6336
Synonyms: protocatechuate degradation via para-cleavage; protocatechuate 2,3-cleavage
Pathway class: Protocatechuate Degradation
Part of: superpathway of aromatic compound degradation via 2-hydroxypentadienoate
Expected taxonomic range: Bacteria

Reactions in order:
1. protocatechuate + oxygen => (2Z,4Z)-2-hydroxy-5-carboxymuconate-6-semialdehyde + H+ (EC 1.13.11.-; RXN-10882)
   enzyme: protocatechuate 2,3-dioxygenase [Paenibacillus sp. JJ-1b], encoded by praA (C4TP01); cofactors: Fe2+; inhibited by EDTA, nitrilotriacetate
2. (2Z,4Z)-2-hydroxy-5-carboxymuconate-6-semialdehyde + H+ => (2Z,4E)-2-hydroxy-6-oxohexa-2,4-dienoate + CO2 (RXN-10883; spontaneous)
   enzyme: 5-carboxy-2-hydroxymuconate-6-semialdehyde decarboxylase [Paenibacillus sp. JJ-1b], encoded by praH (C4TP08)
3. (2Z,4E)-2-hydroxy-6-oxohexa-2,4-dienoate + H2O + NAD+ => (2Z,4E)-2-hydroxyhexa-2,4-dienedioate + NADH + 2 H+ (EC 1.2.1.85; RXN-8527)
   enzyme: 2-hydroxymuconate 6-semialdehyde dehydrogenase, gene not recorded; inhibited by Zn2+, Hg2+, Cu2+, p-chloromercuribenzoate, N-ethylmaleimide, iodoacetate
   enzyme: 2-hydroxymuconate semialdehyde dehydrogenase [Pseudomonas putida], encoded by xylG (P23105)
   enzyme: 2-hydroxymuconate-6-semialdehyde dehydrogenase [Paenibacillus sp. JJ-1b], encoded by praB (C4TP02)
4. (2Z,4E)-2-hydroxyhexa-2,4-dienedioate <=> (3E)-2-oxohex-3-enedioate (EC 5.3.2.6; RXN-8529)
   enzyme: 4-oxalocrotonate tautomerase [Paenibacillus sp. JJ-1b], encoded by praC (C4TP07)
   enzyme: 2-hydroxymuconate tautomerase [Comamonas testosteroni], encoded by cnbG (Q38M36)
   enzyme: 2-hydroxymuconate tautomerase [Pseudomonas putida], encoded by xylH (Q01468)
   enzyme: 4-oxalocrotonate tautomerase, gene not recorded (protein 4-oxalocrotonate tautomerase subunit); inhibited by tiron, 2-oxopent-4-enoate, p-chloromercuribenzoate, iodoacetate, 2-oxovalerate, Zn2+, Mg2+, oxaloacetate, Ca2+, Mn2+, K+
5. (3E)-2-oxohex-3-enedioate + H+ => (2Z)-2-hydroxypenta-2,4-dienoate + CO2 (EC 4.1.1.77; 4.1.1.77-RXN)
   enzyme: 2-oxo-3-hexenedioate decarboxylase [Comamonas testosteroni], encoded by cnbF (Q38M37)
   enzyme: 2-oxo-3-hexenedioate decarboxylase [Pseudomonas putida], encoded by xylI (P49155)
   enzyme: 2-oxo-3-hexenedioate decarboxylase, gene not recorded; cofactors: Mg2+; inhibited by Fe2+, Mn2+, tiron, N-ethylmaleimide, iodoacetate, ferricyanide, p-chloromercuribenzoate, Co2+
   enzyme: 2-oxo-3-hexenedioate decarboxylase [Paenibacillus sp. JJ-1b], encoded by praD (C4TP06)
   enzyme: 2-oxo-3-hexenedioate decarboxylase [Pseudomonas fluorescens], encoded by nbaG (Q83V28)
   enzyme: 2-oxo-3-hexenedioate decarboxylase [Pseudomonas sp. AP3], encoded by amnE (Q9KWS3); cofactors: Mg2+, Mn2+; inhibited by Ag+, Fe2+, Fe3+, Cu2+

Genes (12): praA, praH, xylG, praB, praC, cnbG, xylH, cnbF, xylI, praD, nbaG, amnE
